PDGFRA: innate immunity interactions
Curated in InnateDB. Organism: Homo sapiens.

- SLC9A3R1 (NHERF) physically associates with PDGFRA (physical association). x-ray crystallography, PMID 11882663